EPHA5: pathway-derived functional interactions
Reactome functional interaction network. Organism: Homo sapiens.

- EPHA5 acts on [activation, same complex, shared input] FYN.
- EPHA5 acts on [activation] CDK5, RHOA.
- EPHA5 is functionally linked, without direction, to [same complex, shared input] BLK, EFNA1, EFNA2, EFNA3, EFNA4, EFNA5, FGR, HCK, LCK, LYN, SRC, YES1.
- EPHA5 is functionally linked, without direction, to [same complex] ADAM10.
- EPHA5 is functionally linked, without direction, to [shared input] EFNB1, EFNB2, EFNB3, EPHA1, EPHA10, EPHA2, EPHA3, EPHA4, EPHA6, EPHA7, EPHA8, EPHB1, EPHB2, EPHB3, EPHB4, EPHB6.